Ortholog: phosphatase RapE regulator
KEGG ortholog K06354
Symbol: phrE

Pathways
Quorum sensing (map02024)

Genes in model organisms
Bacillus subtilis subsp. subtilis 168: phrE

References
Stephenson S et al. Molecular analysis of Phr peptide processing in Bacillus subtilis. J Bacteriol 185:4861-71 (2003) doi:10.1128/JB.185.16.4861-4871.2003
